Regulated entity: USP8
Type: protein
Organism: Homo sapiens
Identifier: P40818
Protein name: Ubiquitin carboxyl-terminal hydrolase 8

Curated causal relations that act on it:
- EGFR (Epidermal growth factor receptor) up-regulates the activity of USP8 by phosphorylation at Tyr717 (PSKLKRSySSPDITQ), Tyr810 (DYFNRNCyQDDINRS).
  Evidence (PMID 29472535; Homo sapiens): EGFR activates USP8 by phosphorylating Tyr-717 and Tyr-810. Here, we report that epidermal growth factor receptor (EGFR) kinase suppresses ciliogenesis by directly phosphorylating the deubiquitinase USP8 on Tyr 717 and Tyr 810 in RPE1 cells.
- RNF41 (E3 ubiquitin-protein ligase NRDP1) destabilizes USP8 by ubiquitination.
  Evidence (PMID 23750007; Homo sapiens, HEK-293T cell): RNF41 redistributes and ubiquitylates USP8, and reduces USP8 levels.